Activin AB
KEGG compound C18208

## Properties
- Sequence: (A chain) Gly Leu Glu Cys Asp Gly Lys Val Asn Ile Cys Cys Lys Lys Gln Phe Phe Val Ser Phe Lys Asp Ile Gly Trp Asn Asp Trp Ile Ile Ala Pro Ser Gly Tyr His Ala Asn Tyr Cys Glu Gly Glu Cys Pro Ser His Ile Ala Gly Thr Ser Gly Ser Ser Leu Ser Phe His Ser Thr Val Ile Asn His Tyr Arg Met Arg Gly His Ser Pro Phe Ala Asn Leu Lys Ser Cys Cys Val Pro Thr Lys Leu Arg Pro Met Ser Met Leu Tyr Tyr Asp Asp Gly Gln Asn Ile Ile Lys Lys Asp Ile Gln Asn Met Ile Val Glu Glu Cys Gly Cys Ser (B chain) Gly Leu Glu Cys Asp Gly Arg Thr Asn Leu Cys Cys Arg Gln Gln Phe Phe Ile Asp Phe Arg Leu Ile Gly Trp Asn Asp Trp Ile Ile Ala Pro Thr Gly Tyr Tyr Gly Asn Tyr Cys Glu Gly Ser Cys Pro Ala Tyr Leu Ala Gly Val Pro Gly Ser Ala Ser Ser Phe His Thr Ala Val Val Asn Gln Tyr Arg Met Arg Gly Leu Asn Pro Gly Thr Val Asn Ser Cys Cys Ile Pro Thr Lys Leu Ser Thr Met Ser Met Leu Tyr Phe Asp Asp Glu Tyr Asn Ile Val Lys Arg Asp Val Pro Asn Met Ile Val Glu Glu Cys Gly Cys Ala
- Type: Peptide
- Organism: Homo sapiens

## Classification
- Bioactive peptides > Gonadal peptides > Placental peptide

## Comment
- dimer of Inhibin, beta A and Inhibin, beta B
- Activin A
- Activin B

## Cross-references
- PubChem: 103061390
- ChEBI: 81586
